A drug

Properties:
  Formula: C22H29ClO5
  Exact mass: 408.1704
  Mol weight: 408.91

Efficacy:
  Anti-inflammatory, Glucocorticoid receptor agonist

Targets:
  NR3C1 (GR)

Pathways of the targets:
  Neuroactive ligand-receptor interaction (hsa04080)

Class:
  Anti-inflammatory
  DG01955  Corticosteroid
  DG02068  Glucocorticoid

Name of this drug: Alclometasone (INN)
KEGG drug D07116

Classification:
  Anatomical Therapeutic Chemical (ATC) classification > D DERMATOLOGICALS > D07 CORTICOSTEROIDS, DERMATOLOGICAL PREPARATIONS > D07A CORTICOSTEROIDS, PLAIN > D07AB Corticosteroids, moderately potent (group II) > D07AB10 Alclometasone
  Anatomical Therapeutic Chemical (ATC) classification > S SENSORY ORGANS > S01 OPHTHALMOLOGICALS > S01B ANTIINFLAMMATORY AGENTS > S01BA Corticosteroids, plain > S01BA10 Alclometasone
  Drug groups > Anti-inflammatory > DG01955  Corticosteroid > DG02068  Glucocorticoid > DG00415  Alclometasone
  Target-based classification of drugs > Nuclear receptors > Estrogen like receptors > 3-Ketosteroid receptor > NR3C1 (GR)

Comment:
  ATC code: D07AB10 S01BA10
  Chemical structure group: DG00415
  Product (DG00415): D01820<JP/US>

Cross-references:
  CAS: 67452-97-5
  PubChem: 51091455
  ChEBI: 53776
  LigandBox: D07116
  J-GLOBAL: J18.598A
